Left side:
- a 5,6-dihydrouridine in tRNA: GENERIC:13887; reactive part 5,6-dihydrouridine 5'-phosphate residue (CHEBI:74443)
- NAD(+) [NAD(1−)]: CHEBI:57540; formula C21H26N7O14P2, charge -1; SMILES NC(=O)c1ccc[n+]([C@@H]2O[C@H](COP(=O)([O-])OP(=O)([O-])OC[C@H]3O[C@@H](n4cnc5c(N)ncnc54)[C@H](O)[C@@H]3O)[C@@H](O)[C@H]2O)c1
Right side:
- a uridine in tRNA: GENERIC:13339; reactive part UMP residue (CHEBI:65315)
- NADH [NADH(2−)]: CHEBI:57945; formula C21H27N7O14P2, charge -2; SMILES NC(=O)C1=CN([C@@H]2O[C@H](COP(=O)([O-])OP(=O)([O-])OC[C@H]3O[C@@H](n4cnc5c(N)ncnc54)[C@H](O)[C@@H]3O)[C@@H](O)[C@H]2O)C=CC1
- H(+) [hydron]: CHEBI:15378; formula H, charge 1; SMILES [H+]
Reaction SMILES (left to right): *O[C@H]1[C@@H](O)[C@H](N2CCC(=O)NC2=O)O[C@@H]1COP(*)(=O)[O-].NC(=O)C1=CC=C[N+]([C@@H]2O[C@H](COP(=O)([O-])OP(=O)([O-])OC[C@H]3O[C@@H](N4C=NC5=C4N=CN=C5N)[C@H](O)[C@@H]3O)[C@@H](O)[C@H]2O)=C1>>*O[C@H]1[C@@H](O)[C@H](N2C=CC(=O)NC2=O)O[C@@H]1COP(*)(=O)[O-].NC(=O)C1=CN([C@@H]2O[C@H](COP(=O)([O-])OP(=O)([O-])OC[C@H]3O[C@@H](N4C=NC5=C4N=CN=C5N)[C@H](O)[C@@H]3O)[C@@H](O)[C@H]2O)C=CC1.[H+]
Status: approved, chemically balanced.

Enzymes curated in Swiss-Prot (49 proteins, 48 organisms):
- Aquifex aeolicus (strain VF5): dus, Probable tRNA-dihydrouridine synthase (O67533; by similarity)
- Azospirillum brasilense: dus, Probable tRNA-dihydrouridine synthase (P45672; by similarity)
- Bacillus subtilis (strain 168): dus2, Probable tRNA-dihydrouridine synthase 2 (O31546; by similarity); dus1, Probable tRNA-dihydrouridine synthase 1 (P37567; by similarity)
- Escherichia coli (strain K12): dusB, tRNA-dihydrouridine synthase B (P0ABT5; by similarity)
- Escherichia coli O157:H7: dusB, tRNA-dihydrouridine synthase B (P0ABT7; by sequence model)
- Escherichia coli O6:H1 (strain CFT073 / ATCC 700928 / UPEC): dusB, tRNA-dihydrouridine synthase B (P0ABT6; by sequence model)
- Haemophilus ducreyi (strain 35000HP / ATCC 700724): dusB, tRNA-dihydrouridine synthase B (Q7VNP2; by sequence model)
- Haemophilus influenzae (strain ATCC 51907 / DSM 11121 / KW20 / Rd): dusB, tRNA-dihydrouridine synthase B (P44965; by sequence model)
- Helicobacter pylori (strain ATCC 700392 / 26695) (Campylobacter pylori): dus, Probable tRNA-dihydrouridine synthase (O25427; by similarity)
- Helicobacter pylori (strain J99 / ATCC 700824) (Campylobacter pylori J99): dus, Probable tRNA-dihydrouridine synthase (Q9ZLB6; by similarity)
- Klebsiella pneumoniae: dusB, tRNA-dihydrouridine synthase B (O52536; by sequence model)
- Mycobacterium leprae (strain TN): dus, Probable tRNA-dihydrouridine synthase (Q50049; by similarity)
- Mycobacterium tuberculosis (strain ATCC 25618 / H37Rv): dus, Probable tRNA-dihydrouridine synthase (P9WNS7; by similarity)
- Mycobacterium tuberculosis (strain CDC 1551 / Oshkosh): dus, Probable tRNA-dihydrouridine synthase (P9WNS6; by similarity)
- Pasteurella multocida (strain Pm70): dusB, tRNA-dihydrouridine synthase B (Q9CLW3; by sequence model)
- Pectobacterium carotovorum (Erwinia carotovora): dusB, tRNA-dihydrouridine synthase B (O52539; by sequence model)
- Proteus vulgaris: dusB, tRNA-dihydrouridine synthase B (O52533; by sequence model)
- Pseudomonas aeruginosa (strain ATCC 15692 / DSM 22644 / CIP 104116 / JCM 14847 / LMG 12228 / 1C / PRS 101 / PAO1): dusB, tRNA-dihydrouridine synthase B (Q9HUW1; by sequence model)
- Pseudomonas putida (strain ATCC 47054 / DSM 6125 / CFBP 8728 / NCIMB 11950 / KT2440): dusB, tRNA-dihydrouridine synthase B (Q88DK5; by sequence model)
- Pseudomonas syringae pv. tomato (strain ATCC BAA-871 / DC3000): dusB, tRNA-dihydrouridine synthase B (Q87VS1; by sequence model)
- Rhizobium leguminosarum bv. phaseoli: dus, Probable tRNA-dihydrouridine synthase (P41504; by similarity)
- Rhodobacter capsulatus (strain ATCC BAA-309 / NBRC 16581 / SB1003): dus, Probable tRNA-dihydrouridine synthase (Q08111; by similarity)
- Rickettsia bellii (strain RML369-C): dus, Probable tRNA-dihydrouridine synthase (Q1RH84; by similarity)
- Rickettsia conorii (strain ATCC VR-613 / Malish 7): dus, Probable tRNA-dihydrouridine synthase (Q92JQ6; by similarity)
- Rickettsia felis (strain ATCC VR-1525 / URRWXCal2) (Rickettsia azadi): dus, Probable tRNA-dihydrouridine synthase (Q4UNJ4; by similarity)
- Rickettsia prowazekii (strain Madrid E): dus, Probable tRNA-dihydrouridine synthase (Q9ZED2; by similarity)
- Rickettsia typhi (strain ATCC VR-144 / Wilmington): dus, Probable tRNA-dihydrouridine synthase (Q68XZ3; by similarity)
- Salmonella typhi: dusB, tRNA-dihydrouridine synthase B (P0A2R7; by sequence model)
- Salmonella typhimurium (strain LT2 / SGSC1412 / ATCC 700720): dusB, tRNA-dihydrouridine synthase B (P0A2R6; by sequence model)
- Serratia marcescens: dusB, tRNA-dihydrouridine synthase B (O52532; by sequence model)
- Shewanella oneidensis (strain ATCC 700550 / JCM 31522 / CIP 106686 / LMG 19005 / NCIMB 14063 / MR-1): dusB, tRNA-dihydrouridine synthase B (Q8EJR8; by sequence model)
- Shigella flexneri: dusB, tRNA-dihydrouridine synthase B (Q83PZ5; by sequence model)
- Staphylococcus aureus (strain COL): dus, Probable tRNA-dihydrouridine synthase (Q5HJT5; by similarity)
- Staphylococcus aureus (strain MRSA252): dus, Probable tRNA-dihydrouridine synthase (Q6GKK9; by similarity)
- Staphylococcus aureus (strain MSSA476): dus, Probable tRNA-dihydrouridine synthase (Q6GD38; by similarity)
- Staphylococcus aureus (strain MW2): dus, Probable tRNA-dihydrouridine synthase (Q8NYV4; by similarity)
- Staphylococcus aureus (strain Mu50 / ATCC 700699): dus, Probable tRNA-dihydrouridine synthase (P67716; by similarity)
- Staphylococcus aureus (strain N315): dus, Probable tRNA-dihydrouridine synthase (P67717; by similarity)
- Staphylococcus epidermidis (strain ATCC 12228 / FDA PCI 1200): dus, Probable tRNA-dihydrouridine synthase (Q8CU07; by similarity)
- Staphylococcus epidermidis (strain ATCC 35984 / DSM 28319 / BCRC 17069 / CCUG 31568 / BM 3577 / RP62A): dus, Probable tRNA-dihydrouridine synthase (Q5HKD5; by similarity)
- Synechocystis sp. (strain ATCC 27184 / PCC 6803 / Kazusa): dus1, Probable tRNA-dihydrouridine synthase 1 (Q55724; by similarity)
- Treponema pallidum (strain DSM 117211 / Nichols): dus, Probable tRNA-dihydrouridine synthase (O83945; by similarity)
- Vibrio cholerae serotype O1 (strain ATCC 39315 / El Tor Inaba N16961): dusB, tRNA-dihydrouridine synthase B (Q9KV66; by sequence model)
- Vibrio parahaemolyticus serotype O3:K6 (strain RIMD 2210633): dusB, tRNA-dihydrouridine synthase B (Q87KU1; by sequence model)
- Vibrio vulnificus (strain CMCP6): dusB, tRNA-dihydrouridine synthase B (Q8CWL2; by sequence model)
- Xanthomonas campestris pv. campestris (strain ATCC 33913 / DSM 3586 / NCPPB 528 / LMG 568 / P 25): dusB, tRNA-dihydrouridine synthase B (Q8PCH1; by sequence model)
- Xanthomonas citri pv. citri (strain 306): dusB, tRNA-dihydrouridine synthase B (Q8PP72; by sequence model)
- Yersinia pestis: dusB, tRNA-dihydrouridine synthase B (Q8ZAX7; by sequence model)

Literature: PMID:22123979, PMID:11983710

These participants make up RHEA:54452: a 5,6-dihydrouridine in tRNA + NAD(+) = a uridine in tRNA + NADH + H(+)
Gene Ontology function: GO:0017150 tRNA dihydrouridine synthase activity
Specific form of: a 5,6-dihydrouridine in RNA + NAD(+) = a uridine in RNA + NADH + H(+) (RHEA:69843)
General form of 6 reaction(s):
- 5,6-dihydrouridine(20) in tRNA + NAD(+) = uridine(20) in tRNA + NADH + H(+) (RHEA:53340)
- 5,6-dihydrouridine(20a) in tRNA + NAD(+) = uridine(20a) in tRNA + NADH + H(+) (RHEA:53348)
- 5,6-dihydrouridine(20b) in tRNA + NAD(+) = uridine(20b) in tRNA + NADH + H(+) (RHEA:53352)
- 5,6-dihydrouridine(47) in tRNA + NAD(+) = uridine(47) in tRNA + NADH + H(+) (RHEA:53364)
- 5,6-dihydrouridine(17) in tRNA + NAD(+) = uridine(17) in tRNA + NADH + H(+) (RHEA:53372)
- 5,6-dihydrouridine(16) in tRNA + NAD(+) = uridine(16) in tRNA + NADH + H(+) (RHEA:53380)
